Target: FH
Organism: Homo sapiens
Identifier: P07954
Protein name: Fumarate hydratase, mitochondrial

Regulation collected from pathway and interaction resources:
PRKDC (DNA-dependent protein kinase catalytic subunit) activates FH [PhosphoSite, SIGNOR, Sparser, iPTMnet; PMID 26237645, 29991493, 31111444]
PRKAA1 (5'-AMP-activated protein kinase catalytic subunit alpha-1) acts on FH [PhosphoSite, Sparser; PMID 28628081, 29930302]
PAK4 (Serine/threonine-protein kinase PAK 4) inhibits FH [PhosphoSite, REACH, SIGNOR, Sparser, iPTMnet; PMID 30683654]
PRKAA1+PRKAA2+PRKAB1+PRKAB2+PRKAG1+PRKAG2+PRKAG3 complex activates FH [SIGNOR; PMID 28628081]
PRKAG2 (5'-AMP-activated protein kinase subunit gamma-2) acts on FH [SIGNOR; PMID 28628081]
Signalling regulators without a cited paper, each inhibits FH: CFHR4, PCSK9 [KEGG]
Signalling regulators without a cited paper, each acts on FH: MAPK14 [PhosphoSite]
FOXP3 (Forkhead box protein P3) regulates transcription of FH [HTRIdb; PMID 20554955]
Transcription factors without a cited paper, each regulates transcription of FH: E2F1 [PAZAR, RegNetwork, TRED, DoRothEA confidence A]
hsa-miR-26b-5p targets the mRNA of FH [miRTarBase; PMID 26078955]
Phosphorylation at Ser46 by PAK4 [PhosphoSite, REACH, SIGNOR, Sparser; PMID 30683654]
Phosphorylation at Ser75 by PRKAG2 [PhosphoSite, SIGNOR, Sparser; PMID 28628081, 29930302]; PRKAG1 [PhosphoSite, SIGNOR, Sparser; PMID 28628081, 29930302]; PRKAG3 [PhosphoSite, SIGNOR, Sparser; PMID 28628081, 29930302]; PRKAA1 [PhosphoSite, SIGNOR, Sparser; PMID 28628081, 29930302]; PRKAB1 [PhosphoSite, SIGNOR, Sparser; PMID 28628081, 29930302]; PRKAB2 [PhosphoSite, SIGNOR, Sparser; PMID 28628081, 29930302]; PRKAA2 [PhosphoSite, SIGNOR, Sparser; PMID 28628081, 29930302]
Phosphorylation at Thr90 by MAPK14 [PhosphoSite]
Phosphorylation at Thr236 by PRKDC [PhosphoSite, SIGNOR, Sparser; PMID 26237645, 29991493, 31111444]
Binding partners, no direction known: EXOSC5 [HuRI, IntAct; PMID 32296183]; MDH2 [HPRD, SPIKE; PMID 2759092, 16189514]

Intercellular roles and location: intracellular